Protein lipoylation via endogenous pathway in Chlamydia felis (strain Fe/C-56) (Chlamydophila felis)

Class: Protein modification

Sub-pathway: protein N(6)-(lipoyl)lysine from octanoyl-[acyl-carrier-protein]
Step 2 of 2: Lipoyl synthase, gene lipA (CF0080), UniProt Q256D6, EC 2.8.1.8
  [[Fe-S] cluster scaffold protein carrying a second [4Fe-4S](2+) cluster] + N(6)-octanoyl-L-lysyl-[protein] + 2 oxidized [2Fe-2S]-[ferredoxin] + 2 S-adenosyl-L-methionine + 4 H(+) = [[Fe-S] cluster scaffold protein] + N(6)-[(R)-dihydrolipoyl]-L-lysyl-[protein] + 4 Fe(3+) + 2 hydrogen sulfide + 2 5'-deoxyadenosine + 2 L-methionine + 2 reduced [2Fe-2S]-[ferredoxin] [RHEA:16585]
  Cofactors: [4Fe-4S] cluster
  Location: Cytoplasm
  Evidence for the pathway: by sequence model
